CYB5R3: innate immunity interactions
Curated in InnateDB. Organism: Homo sapiens.

- CYB5R3 interacts with Stat3 (physical association). pull down, epithelial cell, embryonic kidney cell line, PMID 24013128